# SMAD2-SMAD4-FAST1 complex

Organism: Homo sapiens
Source: CORUM
Purification: anti tag coimmunoprecipitation
Reference: PMID 9389648

This complex is built only in the presence of TGF-beta signaling.

Subunits (3):
- FOXH1 (forkhead box H1): Forkhead box protein H1
- SMAD2 (SMAD family member 2): Mothers against decapentaplegic homolog 2
- SMAD4 (SMAD family member 4): Mothers against decapentaplegic homolog 4

Functions: DNA binding; nucleus; transforming growth factor beta receptor signaling pathway; positive regulation of DNA-templated transcription
Disease: SMAD4 is involved in pancreatic carcinoma.
